Possible Homo sapiens genes, matched automatically to the figure's text: COP1, WWP2, ABI3, AFP

Caption: E3 ligases involved in signaling. The schematic of known components in signaling illustrates that there is regulation of a single substrate (ABI5) by multiple E3 ligases and a number of different classes of E3s act at multiple levels in the pathway, including biosynthesis and downstream gene regulation. RING-type E3 ligases are shown as yellow pentagons, U-box-type E3 ligases as dark orange pentagons, E3 ligases as orange pentagons, and CRL3-based E3 ligases as pink pentagons. AFP is depicted is a green square, and COP1 is a gray triangle. Known (or unknown) ligase substrates are blue pie wedges.
Paper: Ubiquitin-Mediated Control of Plant Hormone Signaling. Dior R. Kelley, et al. Plant Physiol. 2012 Sep;160(1):47-55. PMC3440220, F2
Pathway figure: E3 ligases involved in  signaling
